Col5a2
Organism: Mus musculus
Protein name: Collagen alpha-2(V) chain

Receptors in cell-cell communication lists:
Ddr1 (Epithelial discoidin domain-containing receptor 1): listed by Baccin 2020, Cain 2020, ConnectomeDB2025, LIANA mouse consensus, OmniPath ligrecextra, Skelly 2018; inferred from the human pair; ecm ligand; curators' verdict: correct; PMID 9659900, 16626936
Itga1 (Integrin alpha-1): listed by Cain 2020, OmniPath ligrecextra, Skelly 2018; stimulation; PMID 32196115
Itgb1 (Integrin beta-1): listed by Cain 2020, OmniPath ligrecextra, Skelly 2018; stimulation; PMID 32196115
Ddr2 (Discoidin domain-containing receptor 2): listed by ConnectomeDB2025; inferred from the human pair; PMID 9659900
Itga1+Itgb1: listed by LIANA mouse consensus
Itga10+Itgb1: listed by LIANA mouse consensus
Itga11+Itgb1: listed by LIANA mouse consensus
Itga2+Itgb1: listed by LIANA mouse consensus